MNXR111423: R07838

Reaction: benzonitrile (MNXM3919) = Thiobenzamide S,S-dioxide (MNXM7800)
Not balanced or not checked.

The same reaction in each source database:
- KEGG R07838: Thiobenzamide S,S-dioxide <=> Benzonitrile
- ModelSEED rxn07629 (R07838): Thiobenzamide S,S-dioxide = Cyanobenzene
